Organism: Escherichia coli K-12 MG1655
Source: RegulonDB 14.5
Regulator type: small RNA
Targets: 4 genes (0 activated, 4 repressed, 0 both)
Sequences: binding site in capitals, flanks in lower case

Regulated transcription units and genes:
- ompA: ompA, outer membrane protein A
    repressor, site gcgtattttgGATGATAACGAGGCgcaaaaaatg at -14.5 from the first gene; weak evidence (inferred from expression pattern). PMID 16513633
- ompC: ompC, outer membrane porin C
    repressor, site taaaaaagcaAATAAAGGCATATAACAGAGGGTTAATAACatgaaagtta at -15.5 from the first gene; weak evidence (inferred from expression pattern). PMID 16513633
- fimB: fimB, Type 1 fimbriae regulatory protein FimB
    repressor, site cgtctgtaatTATAAGGGAAAAACGATGAAGAATAAGGCTGATAACAAAAAAAGGAACTTCCTGACCCATAGTGAAAtcgaatcact at 18.0 from the first gene; strong evidence (site mutation; inferred from mutant phenotype). PMID 34327153
- ihfB: ihfB, integration host factor subunit β
    repressor, site tttaaggaacCGGAGGAATCATGACCAAGTCAGAATTGATAGAAagacttgcca at 6.5 from the first gene; strong evidence (site mutation; inferred from mutant phenotype). PMID 34327153

Regulon: RseX regulon
Encoded by: rseX
Also called: RseX
